1,2-dinitrobenzene
Homo sapiens, Comparative Toxicogenomics Database, MeSH C040234

Interactions in context:
- 1,2-dinitrobenzene inhibits the reaction [IYD protein results in increased metabolism of Monoiodotyrosine] (PMID 33352258)
